EC 6.3.5.2: GMP synthase (glutamine-hydrolysing) (BRENDA) (part 1 of 3)
Reaction: ATP + XMP + NH3 = AMP + diphosphate + GMP
Class: Ligases > Forming carbon-nitrogen bonds > Carbon-nitrogen ligases with glutamine as amido-N-donor
Synonyms: More, GMP synthetase (glutamine hydrolysing), GMP synthetase, GMPS, Guanosine monophosphate synthetase (glutamine-hydrolyzing), Guanosine 5-monophosphate synthetase, Guanosine 5'-monophosphate synthetase, Guanylate synthetase (glutamine-hydrolyzing), Guanylate synthetase, Synthetase, guanylate, Xanthosine 5'-phosphate amidotransferase, Xanthosine 5-monophosphate aminase, XMP aminase, Xanthosine-5'-phosphate-ammonia ligase, Xanthosine-5'-phosphate:L-glutamine amido-ligase (AMP-forming), Xanthosine-5'-phosphate:ammonia ligase (AMP-forming), GMP synthase, GUA, Glutamine amidotransferase, guanosine monophosphate synthetase, two-subunit-type GMP synthetase, GuaA, di-GMP synthase A, cgsA, PD0279, GMP synthase [glutamine-hydrolyzing] subunit B, GATase, PH1346, Guanine monophosphate synthetase
KEGG pathways: Alanine, aspartate and glutamate metabolism; Drug metabolism - other enzymes; Purine metabolism
BRENDA pathways: glutamate and glutamine metabolism; purine metabolism
MetaCyc pathways: L-asparagine biosynthesis III (tRNA-dependent); L-citrulline biosynthesis; L-glutamate biosynthesis I; L-glutamine degradation I; ammonia assimilation cycle III; glutaminyl-tRNAgln biosynthesis via transamidation; guanosine ribonucleotides de novo biosynthesis

Protein:
- Rattus norvegicus, Escherichia coli, Escherichia coli B96, Mus musculus, Neurospora crassa, Saccharomyces cerevisiae, Homo sapiens, Methanothermobacter thermautotrophicus, Methanothermobacter thermautotrophicus Marburg / DSM 2133, Pigeon, Dictyostelium discoideum, Trichomonas vaginalis, Drosophila sp. (in: flies), Plasmodium falciparum, Drosophila melanogaster, Xylella fastidiosa, Mycobacterium tuberculosis, Mycobacterium tuberculosis H37Rv, Methanocaldococcus jannaschii [Hirai 1987, Maruyama 1986, Fujio 1997, Zalkin 1985, Spector 1978, Sakamoto 1978, Spector 1976, Spector 1975a, Spector 1975b, Spector 1974, Lee 1974, Sakamoto 1972a, Sakamoto 1972b, Greer 1980, Gardner 1979, Hirst 1994, Nakamura 1995a, Nakamura 1995b, Lou 1995, Tesmer 1994, Tesmer 1996, Kameyama 1988, Worrell 1990, Patel 1977, Zalkin 1977]
- further papers [Patel 1975, Lagerkvist 1958, Boritzki 1981, Dujardin 1994, Van Lookeren Campagne 1991, Kusumi 1989, Deras 1999, Munagala 2003, van der Knaap 2005, Bhat 2007, van der Knaap 2010, Bhat 2011a, Iglesias-Gato 2011, Chatterjee 2010, Franco 2012, Oliver 2013, Ali 2012, Bhat 2011b]
- 1411, wild type and mutant enzymes; Bacillus subtilis [Matsui 1979a]
- B; Escherichia coli, Escherichia coli B / ATCC 11303 [Lee 1974]
- K12; Escherichia coli [Tiedeman 1985]
- gene guaA; Borreliella burgdorferi [Jewett 2009]
- strain CAI4, gene GUA1; Candida albicans, Candida albicans CAI-4 [Jiang 2010]
- wild type strain AG169, psicofuranine-resistant mutant GP-1, and decoyinine-resistant mutants MG-1 and MG-4; Bacillus subtilis [Matsui 1979b]
- with diagnosed metastatic neuroblastoma; Homo sapiens [Pegram 2000]
- GMPS (P49915); Homo sapiens [Welin 2013]
- GMPS (Q9U775); Plasmodium falciparum [McConkey 2000]
- guaA (O85192) (X202 O85192); Lacticaseibacillus rhamnosus [Grimaldi 2000]
- guaA (P04079); Escherichia coli [Chittur 2001, Abbott 2006, Oliver 2014]
- guaAA (O59071); Pyrococcus horikoshii, Pyrococcus horikoshii OT-3 [Maruoka 2005]
- guaAA (O59071), guaAB (O59072) (guaAA (O59071): GMP synthase [glutamine-hydrolyzing] subunit A; guaAB (O59072): strain OT3; guaAB (O59072): GMP synthase [glutamine-hydrolyzing] subunit B); Pyrococcus horikoshii, Pyrococcus horikoshii OT-3 [Maruoka 2010]

Reaction and mechanism:
- ATP + XMP + L-glutamine + H2O = AMP + diphosphate + GMP + L-glutamate (evidence for ammonia channeling. Ammonia released from glutamine is not equilibrated with the external medium. Saturating concentrations of glutamine do not obliterate the incorporation of external ammonia into GMP. Ammonia in the external medium can access the thioester intermediate when the ATPPase domain is bound to substrates); Plasmodium falciparum [Bhat 2011a]
- ATP + XMP + L-glutamine + H2O = AMP + diphosphate + GMP + L-glutamate (steady-state ordered binding of ATP followed by XMP to the ATPase domain with glutamine binding in a random manner to the GAT domain); Plasmodium falciparum [Bhat 2007]

Natural substrates and products:
- GMP is necessary for DNA and RNA synthesis. Expression of the gene encoding GMP synthase coincides with the points in the life cycle with increased DNA and RNA synthesis; Plasmodium falciparum [McConkey 2000]
- GMP synthetase binds ubiquitin-specific protease 7, USP7, and deubiquitylates histone H2B, the GMPS/USP7 complex cooperates with the Polycomb silencing system through removal of the active ubiquitin mark from histone H2B. GMPS/USP7 binds ecdysone-regulated loci prior to or after hormone signaling. The Ecdysone receptor interacts biochemically and genetically with GMPS/USP7; Drosophila melanogaster [van der Knaap 2010]
- GMP synthetase stimulates histone H2B deubiquitylation by the epigenetic silencer USP7, GMP synthetase can regulate chromatin silencing via modulation of H2B deubiquitylation by USP7; Drosophila sp. (in: flies) [van der Knaap 2005]
- enzyme activity is linked with cellular proliferation in differentiating, regenerating and neoplastic tissues; Rattus norvegicus [Boritzki 1981]
- enzyme of the purine salvage pathway; Methanothermobacter thermautotrophicus, Methanothermobacter thermautotrophicus Marburg / DSM 2133, Trichomonas vaginalis, Trichomonas vaginalis 3001 [Worrell 1990, Munagala 2003]
- final step of de novo guanine nucleotide biosynthesis; Escherichia coli [Tesmer 1994]
- key enzyme in the de novo synthesis of guanine nucleotides; Homo sapiens [Hirst 1994, Nakamura 1995b]
- the enzyme is essential for de novo purine synthesis. Translocations of the MLL gene at chromosome band 11q23 are prevalent in patients with leukemia after treatment with epipodiphyllotoxins and other DNA topoisomerase II inhibitors. The MLL gene fuses with one of many different partner genes. GMPS is the first partner gene of MLL on chromosome 3Q and the first gene of this type in leukemia-associated translocations; Homo sapiens [Pegram 2000]
- ATP + xanthosine 5'-phosphate + L-glutamine + H2O -> AMP + diphosphate + GMP + L-glutamate; Escherichia coli [Deras 1999, Chittur 2001]
- ATP + XMP + L-glutamine + H2O -> AMP + diphosphate + GMP + L-glutamate; Mycobacterium tuberculosis, Mycobacterium tuberculosis H37Rv, Escherichia coli, Plasmodium falciparum [Franco 2012, Oliver 2013, Bhat 2011b]
- ATP + XMP + L-glutamine + H2O -> AMP + diphosphate + GMP + L-glutamate (the N-terminal glutaminase domain of the enzyme generates ammonia from glutamine and the C-terminal synthetase domain aminates xanthine monophosphate to form GMP); Homo sapiens [Welin 2013]

Substrates and products:
- GMPS consists of two functional units that are present as domains or subunits: glutamine amidotransferase, GATase, and ATP pyrophosphatase, ATPPase. GATase hydrolyzes glutamine to yield glutamate and ammonia, while ATPPase utilizes ammonia to convert adenyl-XMP into guanosine 5'-monophosphate. The GATase subunit of the two-subunit-type GMPS alone is inactiv; Pyrococcus horikoshii, Pyrococcus horikoshii OT-3 [Maruoka 2010]
- glutaminase activity; Escherichia coli, Escherichia coli B96, Homo sapiens [Zalkin 1985, Nakamura 1995a, Patel 1977, Zalkin 1977]
- it was previously reported that the activity responsible for GMP synthesis is strictly NH4+-dependent. It is possible that the Gln-dependent activity is inactivated by Tris in the previously used 30-min end point assay; Escherichia coli, Escherichia coli B96 [Zalkin 1985]
- maximal rate of glutaminase activity is 1.8fold greater than GMP synthetase activity; Escherichia coli, Escherichia coli B96 [Zalkin 1985]
- no substrates mentioned; Escherichia coli, Mus musculus, Homo sapiens, Methanothermobacter thermautotrophicus, Methanothermobacter thermautotrophicus Marburg / DSM 2133, Saccharomyces cerevisiae, Dictyostelium discoideum [Maruyama 1986, Fujio 1997, Spector 1976, Hirst 1994, Tesmer 1996, Kameyama 1988, Worrell 1990, Dujardin 1994, Van Lookeren Campagne 1991, Kusumi 1989]
- ATP + 1-ribosyl-4,6-dihydroxypyrazolo[3,4-d]-pyrimidine 5-phosphate -> AMP + phosphate + 1-ribosyl-4-hydroxy-6-aminopyrazolo[3,4-d]pyrimidine 5'-phosphate; Mus musculus, Escherichia coli, Escherichia coli B96 [Spector 1978, Spector 1975b, Spector 1974]
- ATP + 6-thioXMP + NH4+ -> AMP + phosphate + 6-thioGMP; Mus musculus, Escherichia coli, Escherichia coli B96 [Spector 1978, Spector 1975b, Spector 1974]
- ATP + 8-azaXMP + NH4+ -> AMP + phosphate + 8-azaGMP; Mus musculus, Escherichia coli, Escherichia coli B96 [Spector 1978, Spector 1975b, Spector 1974]
- ATP + beta-arabinofuranosyl-XMP -> AMP + phosphate + beta-arabinofuranosylGMP; Mus musculus [Spector 1978, Spector 1975b]
- ATP + dXMP + NH4+ -> AMP + phosphate + dGMP; Mus musculus [Spector 1975b]
- ATP + dXMP + NH4+ -> AMP + phosphate + dGMP (at 4.3% of the activity relative to XMP); Mus musculus [Spector 1978]
- ATP + xanthosine 5'-phosphate + Gln -> AMP + diphosphate + Glu; Trichomonas vaginalis, Trichomonas vaginalis 3001 [Munagala 2003]
- ATP + xanthosine 5'-phosphate + L-glutamine + H2O -> AMP + diphosphate + GMP + L-glutamate (GMP synthetase catalyzes the conversion of XMP to GMP. Ammonia, generated in the amino-terminal glutamine amidotransferase (GAT) domain, is transferred to the ATP-pyrophosphatase (ATPP) domain, where it attacks a highly reactive adenyl-XMP intermediate, leading to GMP formation); Escherichia coli [Abbott 2006]
- ATP + xanthosine 5'-phosphate + L-glutamine + H2O -> AMP + diphosphate + GMP + L-glutamate (steady state ordered binding of the substrates ATP and XMP to the ATPase domain, with ATP being the first substrate to bind followed by XMP); Plasmodium falciparum [Bhat 2007]
- ATP + xanthosine 5'-phosphate + NH3 -> AMP + diphosphate + GMP (ATPP/DD (a construct that contains the ATP-pyrophosphatase domain as well as the predicted dimerization domain) expressed as both a His-tagged fusion protein (His-ATPP/DD) and as a non-fusion protein (NF-ATPP/DD) is capable of catalyzing the conversion of XMP to GMP using exogenously added ammonia); Escherichia coli [Abbott 2006]
- ATP + xanthosine 5'-phosphate + NH3 -> AMP + diphosphate + GMP (overall reaction); Pyrococcus horikoshii, Pyrococcus horikoshii OT-3 [Maruoka 2010]
- ATP + XMP + Gln -> AMP + diphosphate + GMP + Glu; Homo sapiens, Escherichia coli, Bacillus subtilis, Escherichia coli B96, Rattus norvegicus [Nakamura 1995a, Tesmer 1994, Matsui 1979b, Patel 1977, Zalkin 1977, Boritzki 1981]
- ATP + XMP + Gln -> AMP + diphosphate + GMP + Glu (Gln-dependent activity is approximately 2times more active than the NH4+-dependent activity); Escherichia coli, Escherichia coli B96 [Patel 1975]
- ATP + XMP + Gln -> AMP + diphosphate + GMP + Glu (a single enzyme is responsible for Gln-dependent and NH4+ dependent reaction); Escherichia coli, Escherichia coli B / ATCC 11303, Escherichia coli B96 [Lee 1974]
- ATP + XMP + Gln -> AMP + diphosphate + GMP + Glu (higher Km value for NH4+ compared with Gln); Rattus norvegicus, Mus musculus [Hirai 1987, Spector 1978, Spector 1975b]
- ATP + XMP + Gln -> AMP + diphosphate + GMP + Glu (identical Km value for NH4+ and Gln); Escherichia coli, Escherichia coli B96 [Sakamoto 1978, Patel 1975]
- ATP + XMP + Gln -> AMP + diphosphate + GMP + Glu (ir); Pigeon [Lagerkvist 1958]
- ATP + XMP + Gln -> AMP + diphosphate + GMP + Glu (it was previously reported that the activity responsible for GMP synthesis is strictly NH4+-dependent. It is possible that the glutamine-dependent activity is inactivated by Tris in the previously used 30-min end point assay); Escherichia coli [Zalkin 1985]
- ATP + XMP + Gln -> AMP + diphosphate + GMP + Glu (maximal activity with NH4+ is 80% of that obtained with Gln); Rattus norvegicus [Hirai 1987]
- ATP + XMP + Gln -> AMP + diphosphate + GMP + Glu (maximal rate of NH4+-dependent activity is 15% of that obtained with L-Gln); Pigeon [Lagerkvist 1958]
- ATP + XMP + Gln -> AMP + diphosphate + GMP + Glu (maximal rate of the Gln-dependent activity is about 35% greater than that of NH4+-dependent activity); Escherichia coli [Zalkin 1985]
- ATP + XMP + L-Gln -> AMP + diphosphate + GMP + L-Glu; Plasmodium falciparum [Bhat 2007]
- ATP + XMP + L-Gln -> AMP + diphosphate + GMP + L-Glu (enzyme can use both glutamine and external ammonia, the kinetic parameters kcat and Km for the two substrates are different and also exhibit a pH-dependent change); Plasmodium falciparum [Bhat 2011a]
- ATP + XMP + L-glutamine + H2O -> AMP + diphosphate + GMP + L-glutamate; Escherichia coli [Oliver 2014]
- ATP + XMP + NH3 -> AMP + diphosphate + GMP; Escherichia coli [Oliver 2014]
- ATP + XMP + NH3 -> AMP + diphosphate + GMP (enzyme can use both glutamine and external ammonia, the kinetic parameters kcat and Km for the two substrates are different and also exhibit a pH-dependent change); Plasmodium falciparum [Bhat 2011a]
- ATP + XMP + NH4+ -> AMP + diphosphate + GMP; Escherichia coli, Mus musculus, Escherichia coli B96, Bacillus subtilis, Homo sapiens [Tiedeman 1985, Spector 1976, Spector 1975a, Spector 1974, Sakamoto 1972a, Sakamoto 1972b, Matsui 1979a, Hirst 1994, Nakamura 1995a, Nakamura 1995b, Lou 1995, Tesmer 1994, Patel 1977, Zalkin 1977]
- ATP + XMP + NH4+ -> AMP + diphosphate + GMP (Gln-dependent activity is approximately 2times more active than the NH4+-dependent activity); Escherichia coli, Escherichia coli B96 [Patel 1975]
- ATP + XMP + NH4+ -> AMP + diphosphate + GMP (NH4+ in form of (NH4)2SO4); Plasmodium falciparum [Bhat 2007]
- ATP + XMP + NH4+ -> AMP + diphosphate + GMP (a single enzyme is responsible for Gln-dependent and NH4+ dependent reaction); Escherichia coli, Escherichia coli B / ATCC 11303, Escherichia coli B96 [Lee 1974]
- ATP + XMP + NH4+ -> AMP + diphosphate + GMP (higher Km value for NH4+ compared with Gln); Rattus norvegicus, Mus musculus [Hirai 1987, Spector 1978, Spector 1975b]
- ATP + XMP + NH4+ -> AMP + diphosphate + GMP (identical Km value for NH4+ and Gln); Escherichia coli, Escherichia coli B96 [Sakamoto 1978, Patel 1975]
- ATP + XMP + NH4+ -> AMP + diphosphate + GMP (it was previously reported that the activity responsible for GMP synthesis is strictly NH4+-dependent. It is possible that the glutamine-dependent activity is inactivated by Tris in the previously used 30-min end point assay); Escherichia coli, Escherichia coli B96 [Zalkin 1985]
- ATP + XMP + NH4+ -> AMP + diphosphate + GMP (maximal activity with NH4+ is 80% of that obtained with Gln); Rattus norvegicus [Hirai 1987]
- ATP + XMP + NH4+ -> AMP + diphosphate + GMP (maximal rate of NH4+-dependent activity is 15% of that obtained with L-Gln); Pigeon [Lagerkvist 1958]
- ATP + XMP + NH4+ -> AMP + diphosphate + GMP (maximal rate of the Gln-dependent activity is about 35% greater than that of NH4+-dependent activity); Escherichia coli, Escherichia coli B96 [Zalkin 1985]
- ATP + XMP + NH4+ -> AMP + diphosphate + GMP (substrates not mentioned:); Escherichia coli [Maruyama 1986, Fujio 1997, Tesmer 1996]
- ATPgammaS + XMP + Gln -> ? (GMP formation is 10% that of ATP); Homo sapiens [Nakamura 1995a]
- L-glutamine + H2O -> L-glutamate + NH3; Escherichia coli [Oliver 2014]
- L-glutamine + H2O -> L-glutamate + NH3 (GATase half-reaction, structure-activity relationship of the functional subunits, overview); Pyrococcus horikoshii, Pyrococcus horikoshii OT-3 [Maruoka 2010]
- no substrates mentioned; products: (not stated); Neurospora crassa, Saccharomyces cerevisiae [Greer 1980, Gardner 1979]
- XMP + Mg-ATP2- -> adenyl-XMP + diphosphate + Mg2+; Rattus norvegicus [Boritzki 1981]
- XMP + Mg-ATP2- -> adenyl-XMP + diphosphate + Mg2+ (ATPPase half-reaction, structure-activity relationship of the functional subunits, overview; product: adenyl-XMP is the overall reaction intermediate); Pyrococcus horikoshii, Pyrococcus horikoshii OT-3 [Maruoka 2010]

Cofactors:
- ATP; Drosophila melanogaster, Mycobacterium tuberculosis, Escherichia coli, Plasmodium falciparum, Homo sapiens [van der Knaap 2010, Franco 2012, Oliver 2013, Bhat 2011b, Welin 2013]
- ATP (as Mg-ATP); Pyrococcus horikoshii [Maruoka 2010]

Metals and ions:
- Ca2+ (replacement of Mg2+ with Mn2+ leads to 85% drop in activity); Plasmodium falciparum [Bhat 2007]
- Mg2+; Drosophila melanogaster [van der Knaap 2010]
- Mg2+ (as Mg-ATP); Pyrococcus horikoshii [Maruoka 2010]
- Mg2+ (depends on MgATP2-, but additionally requires free Mg2+); Homo sapiens [Nakamura 1995a]
- Mg2+ (half-maximal activity at 2.1 mM, Hill-coefficient of 4.4); Plasmodium falciparum [Bhat 2007]
- Mg2+ (high activity only in presence of Mg2+); Rattus norvegicus [Hirai 1987]
- Mg2+ (required); Mus musculus, Rattus norvegicus, Mycobacterium tuberculosis, Escherichia coli, Plasmodium falciparum [Spector 1978, Boritzki 1981, Franco 2012, Oliver 2013, Bhat 2011b]
- Mg2+ (required for activity); Escherichia coli [Deras 1999]
- Mg2+ (required for catalysis); Plasmodium falciparum [Bhat 2007]
- Mn2+ (replacement of Mg2+ with Mn2+ leads to 70% drop in activity); Plasmodium falciparum [Bhat 2007]

Activators (+):
- all substrates of PH-ATPPase, Mg2+, ATP and XMP, except for ammonia, are required to stabilize the active complex of PH-ATPPase and PH-GATase subunits; Pyrococcus horikoshii [Maruoka 2010]
- the total number of sulfhydryl groups is approximately 22 per dimer; Escherichia coli [Patel 1977]
- DTT (stimulates); Mus musculus [Spector 1978, Spector 1975b]
- reduced sulfhydryl compounds (e.g. dithiothreitol, required); Rattus norvegicus [Hirai 1987]

Inhibitors (-):
- not inhibitory at 0.5 mM: hypoxanthine, chloroadenosine, xanthosine, inosine, decoyinine; Plasmodium falciparum [Bhat 2007]
- (5R)-acivicin; Escherichia coli [Chittur 2001]
- (alpha-S,5S)-alpha-amino-3-chloro-4,5-dihydro-5-isoxazoleacetic acid (trivial name acivicin); Escherichia coli [Chittur 2001]
- 1,N6-Ethenoadenosine; Escherichia coli [Spector 1975a]
- 1,N6-Ethenoadenosine 5'-triphosphate; Mus musculus [Spector 1978]
- 1-methyladenosine; Escherichia coli [Spector 1975a]
- 1-Ribosyl-4,6-dihydroxypyrazolo[3,4-d]-pyrimidine 5'-phosphate; Escherichia coli [Spector 1974]
- 1-Ribosyl-4-hydroxy-6-aminopyrazolo[3,4-d]pyrimidine 5'-phosphate; Escherichia coli [Spector 1974]
- 2'-deoxyadenosine; Escherichia coli [Spector 1975a]
- 2,6-diaminopurine ribonucleoside; Escherichia coli [Spector 1975a]
- 2-Amino-6-methylthiopurine ribonucleoside; Escherichia coli [Spector 1975a]
- 2-chloroadenosine; Homo sapiens [Nakamura 1995a]
- 2-fluoroadenosine; Escherichia coli [Spector 1975a]
- 2-fluoroinosine 5'-monophosphate (50% inhibition above 2 mM); Escherichia coli [Deras 1999]
- 2-mercaptoethanol; Mus musculus [Spector 1978, Spector 1975b]
- 3'-dAMP; Homo sapiens [Nakamura 1995a]
- 3'-deoxyadenosine; Escherichia coli [Spector 1975a]
- 5'-Azido-5'-deoxyadenosine; Escherichia coli [Spector 1975a]
- 5'-deoxyadenosine; Mus musculus, Homo sapiens [Spector 1976, Nakamura 1995a]
- 5'-thioethyl-5'-deoxyadenosine; Escherichia coli [Spector 1975a]
- 6-Amino-9-D-psicofuranosylpurine; Homo sapiens [Nakamura 1995a, Lou 1995]
- 6-Amino-9-D-psicofuranosylpurine (i.e. psicofuranine, irreversible inhibition, dependent on presence of XMP and diphosphate); Escherichia coli [Sakamoto 1978]
- 6-Amino-9-D-psicofuranosylpurine (strong inhibition of wild type enzyme, mutant enzyme GP-1 with decreased inhibition, complete loss of inhibition of mutant enzyme MG-1); Bacillus subtilis [Matsui 1979b]
- 6-Chloropurine ribonucleoside; Escherichia coli [Spector 1975a]
- 6-diazo-5-oxo-L-norleucine; Escherichia coli [Sakamoto 1978, Chittur 2001]
- 6-diazo-5-oxo-L-norleucine (Gln-dependent activity is more sensitive than NH4+-dependent activity; inhibition of Gln-dependent activity and NH4+-dependent activity); Escherichia coli [Patel 1975]
- 6-diazo-5-oxo-L-norleucine (inhibition of Gln-dependent activity and NH4+-dependent activity); Escherichia coli [Zalkin 1977]
- 6-diazo-5-oxo-L-norleucine (irreversible inhibition is dependent on presence of XMP, ATP and Mg2+); Escherichia coli [Lee 1974]
- 6-diazo-5-oxo-L-norleucine (irreversible inhibition of Gln-dependent activity); Escherichia coli [Patel 1977]
- 6-diazo-5-oxo-L-norleucine (irreversible inhibitor); Plasmodium falciparum [Bhat 2011b]
- 6-Methylmercaptopurine ribonucleoside; Escherichia coli [Spector 1975a]
- 6-Methylpurine ribonucleoside; Escherichia coli [Spector 1975a]
- 6-Methylpurine ribonucleotide; Escherichia coli [Spector 1975a]
- 6-Thio-GMP; Escherichia coli [Deras 1999]
- 6-ThioGMP; Escherichia coli [Spector 1974]
- 6-thioguanine (0.5 mM, 27% inhibition); Plasmodium falciparum [Bhat 2007]
- 6-thioXMP; Mus musculus, Escherichia coli [Spector 1978, Spector 1975b, Spector 1974]
- 8-aza-GMP; Escherichia coli [Deras 1999]
- 8-azaadenosine; Escherichia coli [Spector 1975a]
- 8-azaGMP; Escherichia coli [Spector 1974]
- 8-Azaguanine (0.5 mM, 40% inhibition); Plasmodium falciparum [Bhat 2007]
- 8-Bromoadenosine; Escherichia coli [Spector 1975a]
- acivicin (irreversible inhibitor); Plasmodium falciparum [Bhat 2011b]
- acivicin (selectively abolishes glutaminase activity and Gln-dependent synthetase activity. No effect on NH4+-dependent synthetase activity); Homo sapiens [Nakamura 1995b]
- adenine 9-beta-D-arabinofuranoside 5'-triphosphate; Mus musculus [Spector 1978]
- adenine arabinoside; Escherichia coli [Spector 1975a]
- adenosine; Escherichia coli [Spector 1975a]
- adenosine (0.5 mM, 37% inhibition); Plasmodium falciparum [Bhat 2007]
- adenosine (strong inhibition of wild type enzyme, mutant GP-1 with decreased inhibition, complete loss of inhibition in mutant MG-1); Bacillus subtilis [Matsui 1979b]
- adenosine 5'-(beta,gamma-imido)triphosphate (non-competitive versus XMP, competitive versus ATP); Plasmodium falciparum [Bhat 2007]
- ADP; Escherichia coli [Spector 1975a]
- AMP; Rattus norvegicus [Hirai 1987]
- AMP (0.5 mM, 22% inhibitiion; 0.5 mM, 22% inhibition); Plasmodium falciparum [Bhat 2007]
- AMP (poor product inhibitor, competitive towards ATP); Homo sapiens [Nakamura 1995a]
- AMP-PNP (potent inhibitor, competitive and non-competitive inhibitor with respect to ATP and XMP); Plasmodium falciparum [Bhat 2007]
- ATP (above 5 mM); Pigeon [Lagerkvist 1958]
- ATP (substrate inhibition); Mycobacterium tuberculosis [Franco 2012]
- ATPgammaS; Homo sapiens [Nakamura 1995a]
- azaserine; Escherichia coli [Tesmer 1994]
- beta,gamma-Imidoadenosine 5-triphosphate; Homo sapiens [Nakamura 1995a]
- Bredinin 5'-phosphate; Mus musculus [Kusumi 1989]
- Bromopyruvate; Escherichia coli [Patel 1977]
- cAMP; Rattus norvegicus [Hirai 1987]
- cGMP; Rattus norvegicus [Hirai 1987]
- CMP; Rattus norvegicus [Hirai 1987]
- CTP; Mus musculus [Spector 1978]
- Decoyinine; Escherichia coli, Homo sapiens [Spector 1975a, Lou 1995]
- Decoyinine (strong inhibition of wild type enzyme, and mutant enzyme GP-1, complete loss of inhibition in mutant MG-1); Bacillus subtilis [Matsui 1979b]
- Decoyinine (uncompetitive towards Gln and XMP and noncompetitive towards ATP); Homo sapiens [Nakamura 1995a]
- diphosphate; Mus musculus, Homo sapiens [Spector 1978, Nakamura 1995a, Nakamura 1995b]
- diphosphate (competitive with respect to ATP); Mus musculus [Spector 1976]
- diphosphate (competitive with respect to ATP; kinetic parameters for the two progressively formed inhibitory complexes); Escherichia coli [Spector 1975a]
- diphosphate (non-competitive versus XMP, competitive versus ATP, non-competitive versus L-Gln; potent inhibitor, competitive and non-competitive inhibition with respect to ATP and XMP); Plasmodium falciparum [Bhat 2007]
- DTNB; Escherichia coli [Patel 1977]
- GDP (0.5 mM, 42% inhibition); Plasmodium falciparum [Bhat 2007]
- Glucofuranosyladenine; Escherichia coli [Spector 1975a]
- glutamic acid-gamma-methyl ester (competitive towards Gln); Homo sapiens [Nakamura 1995a]
- GMP; Rattus norvegicus, Homo sapiens [Hirai 1987, Nakamura 1995a]
- GMP (0.33 mM, 50% inhibition); Escherichia coli [Deras 1999]
- GMP (competitive versus XMP, uncompetitive versus ATP, non-competitive versus L-Gln; potent inhibitor, competitive and uncompetitive inhibition with respect to XMP and ATP); Plasmodium falciparum [Bhat 2007]
- GTP (0.5 mM, 40% inhibition); Plasmodium falciparum [Bhat 2007]
- guanidine hydrochloride; Escherichia coli [Sakamoto 1978]
- guanosine (0.5 mM, 50% inhibition); Plasmodium falciparum [Bhat 2007]
- hydroxylamine; Mus musculus [Spector 1975b]
- IMP (0.5 mM, 10% inhibition); Plasmodium falciparum [Bhat 2007]
- iodoacetamide (inhibition of Gln-dependent activity, no inhibition of NH4+-dependent activity); Escherichia coli [Zalkin 1977]
- K+; Plasmodium falciparum [Bhat 2007]
- kinetin ribonucleoside; Escherichia coli [Spector 1975a]
- L-2-Amino-4-oxo-5-chloropentanoic acid (inhibition of Gln-dependent activity and NH4+-dependent activity); Escherichia coli [Zalkin 1977]
- Li+; Plasmodium falciparum [Bhat 2007]
- mycophenolate; Escherichia coli [Spector 1975a]
- N2-hydroxyguanosine 5'-monophosphate (0.0003-0.0005 mM, 50% inhibition); Escherichia coli [Deras 1999]
- N6,N6-Dimethyladenosine; Escherichia coli [Spector 1975a]
- N6-Allyladenosine; Escherichia coli [Spector 1975a]
- N6-Benzyladenosine; Escherichia coli [Spector 1975a]
- N6-Hydroxyaminopurine ribonucleoside; Escherichia coli [Spector 1975a]
- N6-isopentenyladenosine; Escherichia coli [Spector 1975a]
- N6-methyladenosine; Escherichia coli [Spector 1975a]
- Na+ (25% loss of activity at 24 mM, 90% loss of activity at 200 mM); Plasmodium falciparum [Bhat 2007]
- Nucleodide inhibitors (overview); Escherichia coli [Spector 1975a]
- oxanosine; Escherichia coli [Deras 1999]

References:
[Hirai 1987] Hirai, K.; Matsuda, Y.; Nakagawa, H. Purification and characterization of GMP synthetase from Yoshida sarcoma ascites cells (1987), J. Biochem., 102, 893-902.
[Maruyama 1986] Maruyama, A.; Nishi, T.; Ozaki, A.; Ito, S.; Fujio, T. Construction of a plasmid for high level expression of XMP aminase in Escherichia coli (1986), Agric. Biol. Chem., 50, 1879-1884.
[Fujio 1997] Fujio, T.; Nishi, T.; Ito, S.; Maruyama, A. High level expression of XMP aminase in Escherichia coli and its application for the industrial production of 5-guanylic acid (1997), Biosci. Biotechnol. Biochem., 61, 840-845.
[Zalkin 1985] Zalkin, H. GMP synthetase (1985), Methods Enzymol., 113, 273-278.
[Tiedeman 1985] Tiedeman, A.A.; Smith, J.M.; Zalkin, H. Nucleotide sequence of the guaA gene encoding GMP synthetase of Escherichia coli K12 (1985), J. Biol. Chem., 260, 8676-8679.
[Spector 1978] Spector, T. GMP synthetase from Ehrlich ascites cells (1978), Methods Enzymol., 51, 219-224.
[Sakamoto 1978] Sakamoto, N. GMP synthetase (Escherichia coli) (1978), Methods Enzymol., 51, 213-218.
[Spector 1976] Spector, T.; Jones, T.E.; Krenitsky, T.A.; Harvey, R.J. Guanosine monophosphate synthetase from Ehrlich ascites cells. Multiple inhibition by pyrophosphate and nucleosides (1976), Biochim. Biophys. Acta, 452, 597-607.
[Spector 1975a] Spector, T.; Beacham III, L.M. Guanosine monophosphate synthetase from Escherichia coli B-96. Inhibition by nucleosides (1975), J. Biol. Chem., 250, 3101-3107.
[Spector 1975b] Spector, T. Studies with GMP synthetase from Ehrlich ascites cells. Purification, properties, and interactions with nucleotide analogs (1975), J. Biol. Chem., 250, 7372-7376.
[Spector 1974] Spector, T.; Miller, R.L.; Fyfe, J.A.; Krenitsky, T.A. GMP synthetase from Escherichia coli B-96. Interactions with substrate analogs (1974), Biochim. Biophys. Acta, 370, 585-591.
[Lee 1974] Lee, B.H.; Hartman, S.C. Preferential utilization of glutamine for amination of xanthosine 5'-phosphate to guanosine 5'-phosphate by purified enzymes from Escherichia coli (1974), Biochem. Biophys. Res. Commun., 60, 918-925.
[Sakamoto 1972a] Sakamoto, N.; Hatfield, G.W.; Moyed, H.S. Denaturation and renaturation of xanthosine 5¦-phosphate aminase (1972), J. Biol. Chem., 247, 5888-5891.
[Sakamoto 1972b] Sakamoto, N.; Hatfield, G.W.; Moyed, H.S. Physical properties and subunit structure of xanthosine 5'-phosphate aminase (1972), J. Biol. Chem., 247, 5880-5887.
[Greer 1980] Greer, W.L.; Wellman, A.M. Isolation and characterization of guanine auxotrophs in Neurospora crassa (1980), Can. J. Microbiol., 26, 1412-1415.
[Matsui 1979a] Matsui, H.; Sato, K.; Enei, H.; Hirose, Y. Guanosine production and purine nucleotide biosynthetic enzymes in guanosine mutants of Bacillus subtilis (1979), Agric. Biol. Chem., 43, 1317-1323.
[Gardner 1979] Gardner, W.J.E.; Woods, R.A. Isolation and characterisation of guanine auxotrophs in Saccharomaces cerevisiae (1979), Can. J. Microbiol., 25, 380-389.
[Hirst 1994] Hirst, M.; Haliday, E.; Nakamura, J.; Lou, L. Human GMP synthetase. Protein purification, cloning, and functional expression of cDNA (1994), J. Biol. Chem., 269, 23830-23837.
[Nakamura 1995a] Nakamura, J.; Lou, L. Biochemical characterization of human GMP synthetase (1995), J. Biol. Chem., 270, 7347-7353.
[Nakamura 1995b] Nakamura, J.; Straub, K.; Wu, J.; Lou, L. The glutamine hydrolysis function of human GMP synthetase. Identification of an essential active site cysteine (1995), J. Biol. Chem., 270, 23450-23455.
[Lou 1995] Lou, L.; Nakamura, J.; Tsing, S.; Nguyen, B.; Chow, J.; Straub, K.; Chan, H.; Barnett, J. High-level production from a baculovirus expression system and biochemical characterization of human GMP synthetase (1995), Protein Expr. Purif., 6, 487-495.
[Tesmer 1994] Tesmer, J.J.G.; Stemmler, T.L.; Penner-Hahn, J.E.; Davisson, V.J.; Smith, J.L. Preliminary X-ray analysis of Escherichia coli GMP synthetase: determination of anomalous scattering factors for a cysteinyl mercury derivative (1994), Proteins Struct. Funct. Genet., 18, 394-403.
[Tesmer 1996] Tesmer, J.J.G.; Klem, T.J.; Deras, M.L.; Davisson, V.J.; Smith, J.L. The crystal structure of GMP synthetase reveals a novel catalytic triad and is a structural paradigm for two enzyme families (1996), Nat. Struct. Biol., 1, 74-86.
[Kameyama 1988] Kameyama, T.; Takahashi, A.; Matsumoto, H.; Kurasawa, S.; Hamada, M.; Okami, Y.; Ishizuka, M.; Takeuchi, T. Thrazarine, a new antitumor antibiotic. I. Taxonomy, fermentation, isolation and biological properties (1988), J. Antibiot., 41, 1561-1567.
[Worrell 1990] Worrell, V.E.; Nagle, D.P. Genetic and physiological characterization of the purine salvage pathway in the archaebacterium Methanobacterium thermoautotrophicum Marburg (1990), J. Bacteriol., 172, 3328-3334.
[Matsui 1979b] Matsui, H.; Sato, K.; Enei, H.; Hirose, Y. Production of guanosine by psicofuranine and decoyinine resistant mutants of Bacillus subtilis (1979), Agric. Biol. Chem., 43, 1739-1744.
[Patel 1977] Patel, N.; Moyed, H.S.; Kane, J.F. Properties of xanthosine 5'-monophosphate-amidotransferase from Escherichia coli (1977), Arch. Biochem. Biophys., 178, 652-661.
[Zalkin 1977] Zalkin, H.; Truitt, C.D. Characterization of the glutamine site of Escherichia coli guanosine 5'-monophosphate synthetase (1977), J. Biol. Chem., 252, 5431-5436.
[Patel 1975] Patel, N.; Moyed, H.S.; Kane, J.F. Xanthosine-5'-phosphate amidotransferase from Escherichia coli (1975), J. Biol. Chem., 250, 2609-2613.
[Lagerkvist 1958] Lagerkvist, U. Biosynthesis of guanosine 5'-phosphate. II. Amination of xanthosine 5'-phosphate by purified enzyme from pigeon liver (1958), J. Biol. Chem., 233, 143-149.
[Boritzki 1981] Boritzki, T.J.; Jackson, R.C.; Morris, H.P.; Weber, G. Guanosine-5'-phosphate synthetase and guanosine-5'-phosphate kinase in rat hepatomas and kidney tumors (1981), Biochim. Biophys. Acta, 658, 102-110.
[Dujardin 1994] Dujardin, G.; Kermorgant, M.; Slonimski, P.P.; Boucherie, H. Cloning and sequencing of the GMP synthetase-encoding gene of Saccharomyces cerevisiae (1994), Gene, 139, 127-132.
[Van Lookeren Campagne 1991] Van Lookeren Campagne, M.M.; Franke, J.; Kessin, R.H. Functional cloning of a Dictyostelium discoideum cDNA encoding GMP synthetase (1991), J. Biol. Chem., 266, 16448-16452.
[Kusumi 1989] Kusumi, T.; Tsuda, M.; Katsunuma, T.; Yamamura, M. Dual inhibitory effect of bredinin (1989), Cell Biochem. Funct., 7, 201-204.
[Deras 1999] Deras, M.L.; Chittur, S.V.; Davisson, V.J. N2-hydroxyguanosine 5'-monophosphate is a time-dependent inhibitor of Escherichia coli guanosine monophosphate synthetase (1999), Biochemistry, 38, 303-310.
[Chittur 2001] Chittur, S.V.; Klem, T.J.; Shafer, C.M.; Davisson, V.J. Mechanism for acivicin inactivation of triad glutamine amidotransferases (2001), Biochemistry, 40, 876-887.
[Pegram 2000] Pegram, L.D.; Megonigal, M.D.; Lange, B.J.; Nowell, P.C.; Rowley, J.D.; Rappaport, E.F.; Felix, C.A. t(1;11) translocation in treatment-related acute myeloid leukemia fuses MLL with the GMPS (guanosine 5' monophosphate synthetase) gene (2000), Blood, 96, 4360-4362.
[Grimaldi 2000] Grimaldi, C.; Dutertre, M.; Simonet, J.M. Genetic organization and polymorphism of the guaA gene encoding the GMP synthetase in Lactobacillus rhamnosus (2000), Curr. Microbiol., 40, 245-249.
[McConkey 2000] McConkey, G.A. Plasmodium falciparum: isolation and characterisation of a gene encoding protozoan GMP synthase (2000), Exp. Parasitol., 94, 23-32.
[Munagala 2003] Munagala, N.R.; Wang, C.C. Adenosine is the primary precursor of all purine nucleotides in Trichomonas vaginalis (2003), Mol. Biochem. Parasitol., 127, 143-149.
[van der Knaap 2005] van der Knaap, J.A.; Kumar, B.R.; Moshkin, Y.M.; Langenberg, K.; Krijgsveld, J.; Heck, A.J.; Karch, F.; Verrijzer, C.P. GMP synthetase stimulates histone H2B deubiquitylation by the epigenetic silencer USP7 (2005), Mol. Cell, 17, 695-707.
[Bhat 2007] Bhat, J.Y.; Shastri, B.G.; Balaram, H. Kinetic and biochemical characterization of Plasmodium falciparum guanosine 5-monophosphate synthetase (2007), Biochem. J., 409, 263-273.
[Abbott 2006] Abbott, J.L.; Newell, J.M.; Lightcap, C.M.; Olanich, M.E.; Loughlin, D.T.; Weller, M.A.; Lam, G.; Pollack, S.; Patton, W.A. The effects of removing the GAT domain from E. coli GMP synthetase (2006), Protein J., 25, 483-491.
[Jiang 2010] Jiang, L.; Zhao, J.; Guo, R.; Li, J.; Yu, L.; Xu, D. Functional characterization and virulence study of ADE8 and GUA1 genes involved in the de novo purine biosynthesis in Candida albicans (2010), FEMS Yeast Res., 10, 199-208.
[Jewett 2009] Jewett, M.W.; Lawrence, K.A.; Bestor, A.; Byram, R.; Gherardini, F.; Rosa, P.A. GuaA and GuaB are essential for Borrelia burgdorferi survival in the tick-mouse infection cycle (2009), J. Bacteriol., 191, 6231-6241.
[Maruoka 2010] Maruoka, S.; Horita, S.; Lee, W.C.; Nagata, K.; Tanokura, M. Crystal structure of the ATPPase subunit and its substrate-dependent association with the GATase subunit: a novel regulatory mechanism for a two-subunit-type GMP synthetase from Pyrococcus horikoshii OT3 (2010), J. Mol. Biol., 395, 417-429.
[van der Knaap 2010] van der Knaap, J.A.; Kozhevnikova, E.; Langenberg, K.; Moshkin, Y.M.; Verrijzer, C.P. Biosynthetic enzyme GMP synthetase cooperates with ubiquitin-specific protease 7 in transcriptional regulation of ecdysteroid target genes (2010), Mol. Cell. Biol., 30, 736-744.
[Bhat 2011a] Bhat, J.Y.; Venkatachala, R.; Singh, K.; Gupta, K.; Sarma, S.P.; Balaram, H. Ammonia channeling in Plasmodium falciparum GMP synthetase: investigation by NMR spectroscopy and biochemical assays (2011), Biochemistry, 50, 3346-3356.
[Iglesias-Gato 2011] Iglesias-Gato, D.; Martin-Marcos, P.; Santos, M.A.; Hinnebusch, A.G.; Tamame, M. Guanine nucleotide pool imbalance impairs multiple steps of protein synthesis and disrupts GCN4 translational control in Saccharomyces cerevisiae (2011), Genetics, 187, 105-122.
[Chatterjee 2010] Chatterjee, S., Killiny, N., Almeida, R.P., Lindow, S.E. Role of cyclic di-GMP in Xylella fastidiosa biofilm formation, plant virulence, and insect transmission (2010), Mol. Plant Microbe Interact., 23, 1356-63.
[Maruoka 2005] Maruoka, S.; Lee, W.C.; Kamo, M.; Kudo, N.; Nagata, K.; Tanokura, M. Crystal structure of glutamine amidotransferase from Pyrococcus horikoshii OT3 (2005), Proc. Jpn. Acad. Ser. B, 81, 459-462.
[Franco 2012] Franco, T.M.; Rostirolla, D.C.; Ducati, R.G.; Lorenzini, D.M.; Basso, L.A.; Santos, D.S. Biochemical characterization of recombinant guaA-encoded guanosine monophosphate synthetase (EC 6.3.5.2) from Mycobacterium tuberculosis H37Rv strain (2012), Arch. Biochem. Biophys., 517, 1-11.
[Oliver 2013] Oliver, J.C.; Linger, R.S.; Chittur, S.V.; Davisson, V.J. Substrate activation and conformational dynamics of guanosine 5'-monophosphate synthetase (2013), Biochemistry, 52, 5225-5235.
[Ali 2012] Ali, R.; Kumar, S.; Balaram, H.; Sarma, S.P. 1H, 13C, 15N assignment and secondary structure determination of glutamine amido transferase subunit of gaunosine monophosphate synthetase from Methanocaldococcus jannaschii (2012), Biomol. NMR Assign., 6, 193-196.
[Bhat 2011b] Bhat, J.Y.; Venkatachala, R.; Balaram, H. Substrate-induced conformational changes in Plasmodium falciparum guanosine monophosphate synthetase (2011), FEBS J., 278, 3756-3768.
[Welin 2013] Welin, M.; Lehtiö, L.; Johansson, A.; Flodin, S.; Nyman, T.; Trésaugues, L.; Hammarström, M.; Gräslund, S.; Nordlund, P. Substrate specificity and oligomerization of human GMP synthetase (2013), J. Mol. Biol., 425, 4323-4333.
[Oliver 2014] Oliver, J.C.; Gudihal, R.; Burgner, J.W.; Pedley, A.M.; Zwierko, A.T.; Davisson, V.J.; Linger, R.S. Conformational changes involving ammonia tunnel formation and allosteric control in GMP synthetase (2014), Arch. Biochem. Biophys., 545, 22-32 .